yhjE
Escherichia coli K-12 MG1655, RegulonDB 14.5

Location: 3674786-3676108, forward strand
Promoter sequences: the transcription start is the capital letter

Genes in order:
1. yhjE (b3523): putative transporter YhjE

Transcription units:
- yhjE; activated by Nac; repressed by ArcA-phosphorylated. Weak evidence.
